ZYX: pathway-derived functional interactions
Reactome functional interaction network. Organism: Homo sapiens.

- ZYX acts on [activation] VASP.
- ZYX is acted on by [activation] CDH1, CTNNA1, CTNNB1, CTNND1, F2, JUP.
- ZYX is acted on by [expression control] SRF.
- ZYX is functionally linked, without direction, to [same complex, shared input] ILK, LIMS1, PARVA.
- ZYX is functionally linked, without direction, to [same complex] F2R.